HMS2 (SGD:S000003908)
GO-CAM causal activity model. Organism: Saccharomyces cerevisiae S288C.

Annotated activities:
- HMS2 acts in pseudohyphal growth [genetic interaction: PMID 9832522]
- HMS2 has no recorded molecular function [no data found: GO_REF:0000015]
Other statements:
- HMS2 (located in cytoplasm) [high throughput direct assay: PMID 14562095]
- HMS2 (located in nucleus) [high throughput direct assay: PMID 14562095]